A KEGG ortholog group

Reactions catalysed
- Pelargonidin 3-O-glucoside + Malonyl-CoA <=> Pelargonidin 3-O-(6-O-malonyl-beta-D-glucoside) + CoA (R06801)
- Cyanidin 3-O-glucoside + Malonyl-CoA <=> Cyanidin 3-O-(6-O-malonyl-beta-D-glucoside) + CoA (R06817)
- Delphinidin 3-O-glucoside + Malonyl-CoA <=> Delphinidin 3-O-(6''-O-malonyl)-beta-D-glucoside + CoA (R07938)

Pathways
- Anthocyanin biosynthesis (map00942)

Functional classification
- Enzymes > 2. Transferases > 2.3  Acyltransferases > 2.3.1  Transferring groups other than aminoacyl groups > 2.3.1.171  anthocyanin 6''-O-malonyltransferase

The ortholog described above: anthocyanin 3-O-glucoside-6''-O-malonyltransferase
KEGG ortholog K12931
Symbol: 3MaT1
EC: 2.3.1.171

Cross-references
- GO: 0033809

References
- Unno H et al. Structural and mutational studies of anthocyanin malonyltransferases establish the features of BAHD enzyme catalysis. J Biol Chem 282:15812-22 (2007) doi:10.1074/jbc.M700638200
- Suzuki H et al. cDNA cloning, heterologous expressions, and functional characterization of malonyl-coenzyme a:anthocyanidin 3-o-glucoside-6"-o-malonyltransferase from dahlia flowers. Plant Physiol 130:2142-51 (2002) doi:10.1104/pp.010447
